Smarca4: innate immunity interactions
Curated in InnateDB. Organism: Mus musculus.

- Eed physically associates with Smarca4 (physical association). coimmunoprecipitation, stem cell, embryo, PMID 24457600
- Smarca4 physically associates with Alpl promoter (physical association; Alpl DNA). chromatin immunoprecipitation assay, fibroblast, embryonic fibroblast cell line, PMID 22270475